MNXR194439: reaction in the MetaNetX namespace

Reaction: 2-methylbutyl butanoate + CoA = butanoyl-CoA + 2-methylbutan-1-ol
Mass and charge balanced.
Compounds:
- 2-methylbutyl butanoate (MNXM100278; chebi:156490), C9H18O2, charge 0, SMILES CCCC(=O)OCC(C)CC
- CoA (MNXM727276; chebi:57287), C21H32N7O16P3S, charge -4, SMILES CC(C)(COP(=O)([O-])OP(=O)([O-])OC[C@H]1O[C@@H](N2C=NC3=C2N=CN=C3N)[C@H](O)[C@@H]1OP(=O)([O-])[O-])[C@@H](O)C(=O)NCCC(=O)NCCS
- butanoyl-CoA (MNXM1104300; chebi:57371), C25H38N7O17P3S, charge -4, SMILES CCCC(=O)SCCNC(=O)CCNC(=O)[C@H](O)C(C)(C)COP(=O)([O-])OP(=O)([O-])OC[C@H]1O[C@@H](N2C=NC3=C2N=CN=C3N)[C@H](O)[C@@H]1OP(=O)([O-])[O-]
- 2-methylbutan-1-ol (MNXM5476; chebi:48945), C5H12O, charge 0, SMILES CCC(C)CO

The same reaction in each source database:
- Rhea 65464: 2-methylbutan-1-ol + butanoyl-CoA = 2-methylbutyl butanoate + CoA
